POLR2J3 (Homo sapiens): relations recorded in Comparative Toxicogenomics Database

POLR2J3 is affected by 2-palmitoylglycerol [PMID 37199045]; BKM120 [PMID 36139627]; acrolein [PMID 32845096]; bisphenol A [PMID 36232920]; cadmium dichloride [PMID 26472689]; cisplatin [PMID 27594783]; niclosamide [PMID 36318118]; ozone [PMID 32845096]; sotorasib [PMID 36139627]; temozolomide [PMID 31758290]; trametinib [PMID 36139627].